Organism: Mus musculus
Source: CORUM
Cell line: striated muscle
Purification: coimmunoprecipitation
Reference: PMID 9864373

Subunits (6):
- Sgcb (sarcoglycan, beta (dystrophin-associated glycoprotein)): Beta-sarcoglycan
- Sgca (sarcoglycan, alpha (dystrophin-associated glycoprotein)): Alpha-sarcoglycan
- Dmd (dystrophin, muscular dystrophy): Dystrophin
- Sgcg (sarcoglycan, gamma (dystrophin-associated glycoprotein)): Gamma-sarcoglycan
- Sgcd (sarcoglycan, delta (dystrophin-associated glycoprotein)): Delta-sarcoglycan
- Snta1 (syntrophin, acidic 1): Alpha-1-syntrophin

Complex: Dystrophin-sarcoglycan-syntrophin complex, skeletal muscle
The authors show that delta -sarcoglycan can be cross-linked to the dystroglycan complex and of the four sarcoglycans, only beta -, gamma -, and delta -sarcoglycan contain intramolecular disulfide bonds. Since the authors did not specify syntrophin, we used Snta1.
Functions: striated muscle contraction; skeletal muscle tissue development; striated muscle tissue development; plasma membrane
Disease: DMD, SGCB, SGCG and SGCD are involved in muscular dystrophy and cardiomyopathy (PMID:15117830).
